Pathway: UMP biosynthesis via de novo pathway
Organism: Jannaschia sp. (strain CCS1)

Class: Pyrimidine metabolism

Sub-pathway: (S)-dihydroorotate from bicarbonate
Step 2 of 3: Aspartate carbamoyltransferase catalytic subunit, gene pyrB (Jann_3902), UniProt Q28KE3, EC 2.1.3.2
  carbamoyl phosphate + L-aspartate = N-carbamoyl-L-aspartate + phosphate + H(+) [RHEA:20013]
  Evidence for the pathway: by sequence model
Step 3 of 3: Dihydroorotase, gene pyrC (Jann_1742), UniProt Q28RK3, EC 3.5.2.3
  (S)-dihydroorotate + H2O = N-carbamoyl-L-aspartate + H(+) [RHEA:24296]
  Cofactors: Zn(2+)
  Evidence for the pathway: by sequence model

Sub-pathway: UMP from orotate
Step 1 of 2: Orotate phosphoribosyltransferase, gene pyrE (Jann_1741), UniProt Q28RK4, EC 2.4.2.10
  orotidine 5'-phosphate + diphosphate = orotate + 5-phospho-alpha-D-ribose 1-diphosphate [RHEA:10380]
  Cofactors: Mg(2+)
  Function: Catalyzes the transfer of a ribosyl phosphate group from 5-phosphoribose 1-diphosphate to orotate, leading to the formation of orotidine monophosphate (OMP).
  Evidence for the pathway: by sequence model
Step 2 of 2: Orotidine 5'-phosphate decarboxylase, gene pyrF (Jann_3989), UniProt Q28K56, EC 4.1.1.23
  orotidine 5'-phosphate + H(+) = UMP + CO2 [RHEA:11596]
  Function: Catalyzes the decarboxylation of orotidine 5'-monophosphate (OMP) to uridine 5'-monophosphate (UMP).
  Evidence for the pathway: by sequence model
